Organism: Rattus norvegicus
Source: CORUM
Cell line: brain
Purification: coimmunoprecipitation
Reference: PMID 15975093

Subunits (3):
- Snap25 (synaptosome associated protein 25): Synaptosomal-associated protein 25
- Vamp2 (vesicle-associated membrane protein 2): Vesicle-associated membrane protein 2
- Stx3 (syntaxin 3): Syntaxin-3

Complex: SNARE complex (Stx3, Snap25, Vamp2)
SNARE (N-ethylmaleimide-sensitive factor attachment protein receptor) complexes are responsible for membrane fusion in the secretory pathway.
Functions: vesicle fusion; synaptic vesicle transport; synaptic vesicle exocytosis
